Schematic diagram of the disturbed metabolic pathway related to LPS/EA treatment
Metabolomic Study on Idiosyncratic Liver Injury Induced by Different Extracts of Polygonum multiflorum in Rats Integrated with Pattern Recognition and Enriched Pathways Analysis. Chun-Yu Li, et al. Front Pharmacol. 2016;7:483. PMC5156827, F5

Schematic diagram of the disturbed metabolic pathway related to LPS/EA treatment. The notations are as follows: (↑) in red, metabolite higher in LPS/EA treated group than in LPS/CH and LPS/RE groups; (↓) in green, metabolite lower in LPS/EA treated group than in PS/CH and LPS/RE groups. The related metabolic pathways are cycled in a black box; ALT, glutamate pyruvate transaminase; AST, aspartate aminotransferase.
